ajmaline (cpd30783) in ModelSEED biochemistry

formula C20H27N2O2, charge 1, mass 326.438; SMILES CC[C@@H]1[C@@H](O)N2[C@H]3CC45c6ccccc6[NH+](C)[C@H]4[C@@H]2C[C@H]1C3[C@H]5O; InChIKey CJDRUOGAGYHKKD-GXTMWHCLSA-O

MetaCyc CPD-14751

Formed in:
- H2O + 17-O-Acetylajmaline <=> Acetate + H+ + ajmaline (rxn40834, EC 3.1.1.80)
- S-Adenosyl-L-methionine + Norajmaline <=> S-Adenosyl-homocysteine + ajmaline (rxn48504)
Consumed in:
- S-Adenosyl-L-methionine + ajmaline <=> S-Adenosyl-homocysteine + Nbeta-methylajmaline (rxn59548)